# 5-(aminomethyl)-3-furanmethanol phosphate kinase
KEGG ortholog K07144
Symbol: mfnE
EC: 2.7.4.31

Reactions catalysed
  [5-(Aminomethyl)furan-3-yl]methyl phosphate + ATP <=> [5-(Aminomethyl)furan-3-yl]methyl diphosphate + ADP (R11039)

Pathways
  Methane metabolism (map00680)
  Metabolic pathways (map01100)
  Biosynthesis of cofactors (map01240)

Modules
  Methanofuran biosynthesis (M00935)

Functional classification
  Enzymes > 2. Transferases > 2.7  Transferring phosphorus-containing groups > 2.7.4  Phosphotransferases with a phosphate group as acceptor > 2.7.4.31  [5-(aminomethyl)furan-3-yl]methyl phosphate kinase

Cross-references
  COG: COG2054

References
  Wang Y et al. Identification of the Final Two Genes Functioning in Methanofuran Biosynthesis in Methanocaldococcus jannaschii. J Bacteriol 197:2850-8 (2015) doi:10.1128/JB.00401-15
